Left side:
- 5alpha-androstan-3,11,17-trione [5alpha-Androstane-3,11,17-trione]: CHEBI:34463; formula C19H26O3, charge 0; SMILES C[C@]12CCC(=O)C[C@@H]1CC[C@@H]1[C@@H]2C(=O)C[C@]2(C)C(=O)CC[C@@H]12
- NADPH [NADPH(4−)]: CHEBI:57783; formula C21H26N7O17P3, charge -4; SMILES NC(=O)C1=CN([C@@H]2O[C@H](COP(=O)([O-])OP(=O)([O-])OC[C@H]3O[C@@H](n4cnc5c(N)ncnc54)[C@H](OP(=O)([O-])[O-])[C@@H]3O)[C@@H](O)[C@H]2O)C=CC1
- H(+) [hydron]: CHEBI:15378; formula H, charge 1; SMILES [H+]
Right side:
- 17beta-hydroxy-5alpha-androstan-3,11-dione [11-oxo-5α-dihydrotestosterone]: CHEBI:234448; formula C19H28O3, charge 0; SMILES C[C@]12CCC(=O)C[C@@H]1CC[C@H]1[C@@H]3CC[C@H](O)[C@@]3(C)CC(=O)[C@@H]12
- NADP(+) [NADP(3−)]: CHEBI:58349; formula C21H25N7O17P3, charge -3; SMILES NC(=O)c1ccc[n+]([C@@H]2O[C@H](COP(=O)([O-])OP(=O)([O-])OC[C@H]3O[C@@H](n4cnc5c(N)ncnc54)[C@H](OP(=O)([O-])[O-])[C@@H]3O)[C@@H](O)[C@H]2O)c1
Reaction SMILES (left to right): [H][C@@]12CC[C@@]3([H])[C@]4([H])CCC(=O)[C@@]4(C)CC(=O)[C@]3([H])[C@@]1(C)CCC(=O)C2.NC(=O)C1=CN([C@@H]2O[C@H](COP(=O)([O-])OP(=O)([O-])OC[C@H]3O[C@@H](N4C=NC5=C4N=CN=C5N)[C@H](OP(=O)([O-])[O-])[C@@H]3O)[C@@H](O)[C@H]2O)C=CC1.[H+]>>[H][C@@]12CC[C@@]3([H])[C@]4([H])CC[C@H](O)[C@@]4(C)CC(=O)[C@]3([H])[C@@]1(C)CCC(=O)C2.NC(=O)C1=CC=C[N+]([C@@H]2O[C@H](COP(=O)([O-])OP(=O)([O-])OC[C@H]3O[C@@H](N4C=NC5=C4N=CN=C5N)[C@H](OP(=O)([O-])[O-])[C@@H]3O)[C@@H](O)[C@H]2O)=C1
Status: approved, chemically balanced.

Enzymes curated in Swiss-Prot (6 proteins, 4 organisms):
- Homo sapiens (Human): AKR1C3, Aldo-keto reductase family 1 member C3 (P42330; physiological direction left-to-right; experimental; PMID:31926269); DHRS11, Dehydrogenase/reductase SDR family member 11 (Q6UWP2; physiological direction left-to-right; experimental; PMID:31926269)
- Bos taurus (Bovine): AKR1C3, Aldo-keto reductase family 1 member C3 (P05980; physiological direction left-to-right; by similarity); DHRS11, Dehydrogenase/reductase SDR family member 11 (Q3ZBV9; physiological direction left-to-right; by similarity)
- Mus musculus (Mouse): Dhrs11, Dehydrogenase/reductase SDR family member 11 (Q3U0B3; physiological direction left-to-right; by similarity)
- Pongo abelii (Sumatran orangutan) (Pongo pygmaeus abelii): AKR1C3, Aldo-keto reductase family 1 member C3 (Q5R7C9; physiological direction left-to-right; by similarity)

Literature: PMID:31926269

These participants make up RHEA:85531: 5alpha-androstan-3,11,17-trione + NADPH + H(+) = 17beta-hydroxy-5alpha-androstan-3,11-dione + NADP(+)
Gene Ontology function: GO:0072582 17-beta-hydroxysteroid dehydrogenase (NADP+) activity
Specific form of: a 17beta-hydroxy steroid + NADP(+) = a 17-oxo steroid + NADPH + H(+) (RHEA:69284)
